Organism: Escherichia coli (strain ATCC 8739 / DSM 1576 / NBRC 3972 / NCIMB 8545 / WDCM 00012 / Crooks)

Sub-pathway: GMP from XMP (L-Gln route)
Step 1 of 1: GMP synthase [glutamine-hydrolyzing], gene guaA (EcolC_1170), UniProt B1IWF4, EC 6.3.5.2
  XMP + L-glutamine + ATP + H2O = GMP + L-glutamate + AMP + diphosphate + 2 H(+) [RHEA:11680]
  Function: Catalyzes the synthesis of GMP from XMP.
  Evidence for the pathway: by sequence model

Pathway: GMP biosynthesis (purine metabolism) in Escherichia coli (strain ATCC 8739 / DSM 1576 / NBRC 3972 / NCIMB 8545 / WDCM 00012 / Crooks).
